# SIRT7
Organism: Homo sapiens
Modification: deacetylation
Protein name: NAD-dependent protein deacetylase sirtuin-7

Substrates and sites (the sources may list a subunit or partner of the modifying enzyme):
ATM: Lys3016 [SIGNOR; PMID 30944854]
DDX21: Lys18 [SIGNOR; PMID 28790157]; Lys137 [SIGNOR; PMID 28790157]; Lys600 [SIGNOR; PMID 28790157]
FBL: Lys102 [SIGNOR; PMID 30540930]; Lys121 [SIGNOR; PMID 30540930]; Lys205 [SIGNOR; PMID 30540930]; Lys206 [SIGNOR; PMID 30540930]
H3-3B: Lys19 [SIGNOR; PMID 22722849]; Lys37 [SIGNOR; PMID 30653310]; Lys38 [SIGNOR; PMID 30653310]
H3-4: Lys19 [SIGNOR; PMID 22722849]; Lys37 [SIGNOR; PMID 30653310]; Lys38 [SIGNOR; PMID 30653310]
H3-5: Lys19 [SIGNOR; PMID 22722849]; Lys37 [SIGNOR; PMID 30653310]
H3-7: Lys19 [SIGNOR; PMID 22722849]; Lys37 [SIGNOR; PMID 30653310]; Lys38 [SIGNOR; PMID 30653310]
H3C13: Lys19 [SIGNOR; PMID 22722849]; Lys37 [SIGNOR; PMID 30653310]; Lys38 [SIGNOR; PMID 30653310]
H3C3: Lys19 [SIGNOR; PMID 22722849]; Lys37 [SIGNOR; PMID 30653310]; Lys38 [SIGNOR; PMID 30653310]
RAN: Lys37 [SIGNOR; PMID 31075303]